Organism: Caenorhabditis elegans

Member: E3 ubiquitin-protein ligase marc-3, gene marc-3, UniProt Q93227, EC 2.3.2.27
  S-ubiquitinyl-[E2 ubiquitin-conjugating enzyme]-L-cysteine + [acceptor protein]-L-lysine = [E2 ubiquitin-conjugating enzyme]-L-cysteine + N(6)-ubiquitinyl-[acceptor protein]-L-lysine. PMID:38278786
  Location: Cell membrane; Multi-pass membrane protein. Endosome membrane; Multi-pass membrane protein
  Evidence for the pathway: experimental (PMID:38278786)
Member: Cell division cycle protein 27 homolog, gene mat-1, UniProt Q9N593
  Location: Nucleus
  Function: Probable component of the anaphase promoting complex/cyclosome (APC/C), a cell cycle-regulated E3 ubiquitin ligase that controls progression through mitosis and the G1 phase of the cell cycle (By similarity). The APC/C complex acts by mediating ubiquitination and subsequent degradation of target proteins (By similarity). Developmental role in early embryogenesis and the metaphase to anaphase transition in oocyte and spermatocyte meiosis and mitosis in germ cells (PubMed:11134076, PubMed:12620985). Required for embryonic anterior-posterior axis formation (PubMed:11832245). Plays a role in regulating the abundance of glr-1 receptors in postmitotic neurons, which may in turn control animal locomotion (PubMed:15556870).
  Evidence for the pathway: curator inference
Member: Cell division cycle protein 23 homolog, gene mat-3, UniProt Q19294
  Function: Probable component of the anaphase promoting complex/cyclosome (APC/C), a cell cycle-regulated E3 ubiquitin ligase that controls progression through mitosis and the G1 phase of the cell cycle (PubMed:11861581, PubMed:15238519). The APC/C complex acts by mediating ubiquitination and subsequent degradation of target proteins (PubMed:11861581). Developmental role in early embryogenesis and the metaphase to anaphase transition in oocyte and spermatocyte meiosis and mitosis in germ cells (PubMed:11134076, PubMed:11861581, PubMed:15238519). Required for embryonic anterior-posterior axis formation (PubMed:11832245). Plays a role in regulating the abundance of glr-1 receptors in postmitotic neurons, which may in turn control animal locomotion (PubMed:15556870). Involved in regulating GABA neurotransmitter release at neuromuscular junctions in GABA motor neurons (PubMed:24321454).
  Evidence for the pathway: curator inference
Member: Protein maternal effect lethal 26, gene mel-26, UniProt Q94420
  Location: Cytoplasm, myofibril, sarcomere, M line. Cytoplasm, myofibril, sarcomere, I band
  Function: Probable substrate-specific adapter of an E3 ubiquitin-protein ligase complex which mediates the ubiquitination and subsequent proteasomal degradation of target proteins (PubMed:13679922, PubMed:14528312, PubMed:23918937). Controls degradation of microtubule severing protein mei-1 after meiosis (PubMed:14528312). Controls degradation of ppfr-1, the regulatory subunit of PP4 complex, after meiosis (PubMed:23918937). In body wall muscles, involved in the organization of myosin thick filaments, likely by regulating the degradation of mei-1 downstream of unc-89 (PubMed:22621901). May also activate the TORC1 pathway (PubMed:29769719).
Member: Probable E3 ubiquitin-protein ligase plr-1, gene plr-1, UniProt Q9U2B7, EC 2.3.2.-
  Location: Cell membrane; Single-pass membrane protein. Early endosome. Late endosome. Perikaryon. Cell projection, axon
  Function: Probable E3 ubiquitin-protein ligase that acts as a negative regulator of the Wnt signaling pathway by mediating the ubiquitination, endocytosis and subsequent degradation of Wnt receptor complex components Frizzled (By similarity). Acts on both canonical and non-canonical Wnt signaling pathway (By similarity). Plays a role in the migration and axon guidance of different neuronal cell types including CAN, HSN, AVK and AVG (PubMed:24401370, PubMed:25448694). Promotes the differentiation and regulates the anteroposterior polarity of AVG unpaired interneurons by sequestering the Wnt signaling proteins cfz-2, mig-1 and mom-5 to endosomes which thereby reduces their cell surface expression and negatively regulates Wnt signaling (PubMed:24401370). May also regulate AVG polarity and axon guidance through Wnt-independent mechanisms involving unc-53/Nav2, unc-73/Trio and cytosolic protein vab-8 (PubMed:25448694).
  Evidence for the pathway: curator inference
Member: Pre-mRNA-processing factor 19, gene prp-19, UniProt Q10051, EC 2.3.2.27
  S-ubiquitinyl-[E2 ubiquitin-conjugating enzyme]-L-cysteine + [acceptor protein]-L-lysine = [E2 ubiquitin-conjugating enzyme]-L-cysteine + N(6)-ubiquitinyl-[acceptor protein]-L-lysine.
  Location: Nucleus. Nucleus, nucleoplasm
  Function: Probable ubiquitin-protein ligase which is mainly involved pre-mRNA splicing and DNA repair. Core component of the NTC/Nineteen complex which is part of the spliceosome and participates in its assembly, its remodeling and is required for its activity (By similarity). Together with emb-4, necessary for interaction of rnp-4, a probable exon junction complex component, with mRNAs and spliceosomal snRNAs. Plays a role in nuclear retention of unspliced mRNAs.
  Evidence for the pathway: by similarity
Member: Peroxisome biogenesis factor 10, gene prx-10, UniProt C0HKD7, EC 2.3.2.27
  S-ubiquitinyl-[E2 ubiquitin-conjugating enzyme]-L-cysteine + [acceptor protein]-L-lysine = [E2 ubiquitin-conjugating enzyme]-L-cysteine + N(6)-ubiquitinyl-[acceptor protein]-L-lysine.
  Regulation: The E3 ubiquitin-protein ligase activity is stimulated by PEX12/prx-12.
  Location: Peroxisome membrane; Multi-pass membrane protein
  Function: E3 ubiquitin-protein ligase component of a retrotranslocation channel required for peroxisome organization by mediating export of the PEX5/prx-5 receptor from peroxisomes to the cytosol, thereby promoting PEX5/prx-5 recycling (Probable) (PubMed:20176933). The retrotranslocation channel is composed of PEX2/prx-2, PEX10/prx-10 and PEX12/prx-12; each subunit contributing transmembrane segments that coassemble into an open channel that specifically allows the passage of PEX5/prx-5 through the peroxisomal membrane (By similarity). PEX10/prx-10 also regulates PEX5 recycling by acting as a E3 ubiquitin-protein ligase (By similarity). When PEX5/prx-5 recycling is compromised, PEX10/prx-10 catalyzes polyubiquitination of PEX5/prx-5 during its passage through the retrotranslocation channel, leading to its degradation (By similarity).
  Evidence for the pathway: by similarity
Member: Peroxisome assembly protein 12, gene prx-12, UniProt Q19189
  Location: Peroxisome membrane; Multi-pass membrane protein
  Function: Component of a retrotranslocation channel required for peroxisome organization by mediating export of the PEX5/prx-5 receptor from peroxisomes to the cytosol, thereby promoting PEX5/prx-5 recycling (By similarity). The retrotranslocation channel is composed of PEX2/prx-2, PEX10/prx-10 and PEX12/prx-12; each subunit contributing transmembrane segments that coassemble into an open channel that specifically allows the passage of PEX5/prx-5 through the peroxisomal membrane (By similarity). PEX12/prx-12 also regulates PEX5/prx-5 recycling by activating the E3 ubiquitin-protein ligase activity of PEX10/prx-10 (By similarity). When PEX5 recycling is compromised, PEX12/prx-12 stimulates PEX10-mediated polyubiquitination of PEX5/prx-5, leading to its subsequent degradation (By similarity).
  Evidence for the pathway: by similarity
Member: RING-box protein 1, gene rbx-1, UniProt Q23457
  Location: Cytoplasm. Nucleus
  Function: Component of the SCF (SKP1-CUL1-F-box protein) E3 ubiquitin ligase complex, which mediates the ubiquitination and subsequent proteasomal degradation of target proteins. Through the RING-type zinc finger, seems to recruit the E2 ubiquitination enzyme to the complex and brings it into close proximity to the substrate (By similarity). Essential for meiosis, mitotic chromosomal condensation and cytokinesis. Involved in histone H3 phosphorylation.
Member: E3 ubiquitin-protein ligase bre-1, gene rfp-1, UniProt P34537, EC 2.3.2.27
  S-ubiquitinyl-[E2 ubiquitin-conjugating enzyme]-L-cysteine + [acceptor protein]-L-lysine = [E2 ubiquitin-conjugating enzyme]-L-cysteine + N(6)-ubiquitinyl-[acceptor protein]-L-lysine.
  Location: Nucleus
Member: Probable E3 ubiquitin-protein ligase rnf113, gene rnf-113, UniProt O17917, EC 2.3.2.27
  S-ubiquitinyl-[E2 ubiquitin-conjugating enzyme]-L-cysteine + [acceptor protein]-L-lysine = [E2 ubiquitin-conjugating enzyme]-L-cysteine + N(6)-ubiquitinyl-[acceptor protein]-L-lysine.
  Function: May function as E3 ubiquitin-protein ligase that catalyzes the transfer of ubiquitin onto target proteins. May play a role in DNA repair via its role in the synthesis of 'Lys-63'-linked polyubiquitin chains that recruit proteins involved in repair to sites of DNA damage by alkylating agents.
  Evidence for the pathway: by similarity
Member: E3 ubiquitin ligase rnf-121, gene rnf-121, UniProt Q09251, EC 2.3.2.27
  S-ubiquitinyl-[E2 ubiquitin-conjugating enzyme]-L-cysteine + [acceptor protein]-L-lysine = [E2 ubiquitin-conjugating enzyme]-L-cysteine + N(6)-ubiquitinyl-[acceptor protein]-L-lysine. PMID:20357004
  Location: Endoplasmic reticulum membrane; Multi-pass membrane protein. Golgi apparatus membrane; Multi-pass membrane protein
  Evidence for the pathway: experimental (PMID:20357004)
Member: E3 ubiquitin ligase rnf-5, gene rnf-5, UniProt Q09463, EC 2.3.2.27
  S-ubiquitinyl-[E2 ubiquitin-conjugating enzyme]-L-cysteine + [acceptor protein]-L-lysine = [E2 ubiquitin-conjugating enzyme]-L-cysteine + N(6)-ubiquitinyl-[acceptor protein]-L-lysine. PMID:20385102
  Location: Cell junction. Cell junction, focal adhesion. Cell membrane
  Evidence for the pathway: experimental (PMID:20385102)
Member: E3 ubiquitin-protein ligase rpm-1, gene rpm-1, UniProt Q17551, EC 2.3.2.33
  [E2 ubiquitin-conjugating enzyme]-S-ubiquitinyl-L-cysteine + [acceptor protein]-L-threonine = [E2 ubiquitin-conjugating enzyme]-L-cysteine + [acceptor protein]-3-O-ubiquitinyl-L-threonine.
  Location: Cell projection, axon
  Evidence for the pathway: experimental (PMID:10839353, PMID:15707898)
Member: E3 ubiquitin-protein ligase hrd-1, gene sel-11, UniProt Q20798, EC 2.3.2.27
  S-ubiquitinyl-[E2 ubiquitin-conjugating enzyme]-L-cysteine + [acceptor protein]-L-lysine = [E2 ubiquitin-conjugating enzyme]-L-cysteine + N(6)-ubiquitinyl-[acceptor protein]-L-lysine.
  Location: Endoplasmic reticulum membrane; Multi-pass membrane protein
  Function: Acts as an E3 ubiquitin-protein ligase which accepts ubiquitin specifically from endoplasmic reticulum-associated ubc-7 E2 ligase and transfers it to substrates, promoting their degradation. Component of the endoplasmic reticulum quality control (ERQC) system, which is also called the ER-associated degradation (ERAD) system, involved in ubiquitin-dependent degradation of misfolded endoplasmic reticulum proteins. Also promotes the degradation of normal but naturally short-lived proteins. Protects cells from ER stress-induced apoptosis. Thought to play a role together with hsp-3 in developmental growth and function of intestinal cells and to play a role together with hsp-4 in gonad formation (PubMed:17825049, PubMed:8293978). Plays a key role in the degradation of the potassium channel slo-1, perhaps acting directly, in targeting slo-1 to the ER-associated degradation pathway (ERAD), and also indirectly, via activation of the transcription factor skn-1, which mediates proteasomal homeostasis (PubMed:32502151).
Member: E3 ubiquitin-protein ligase siah-1, gene siah-1, UniProt Q965X6, EC 2.3.2.27
  S-ubiquitinyl-[E2 ubiquitin-conjugating enzyme]-L-cysteine + [acceptor protein]-L-lysine = [E2 ubiquitin-conjugating enzyme]-L-cysteine + N(6)-ubiquitinyl-[acceptor protein]-L-lysine.
Member: E3 ubiquitin-protein ligase RING2 homolog spat-3, gene spat-3, UniProt H2KYH3, EC 2.3.2.27
  S-ubiquitinyl-[E2 ubiquitin-conjugating enzyme]-L-cysteine + [acceptor protein]-L-lysine = [E2 ubiquitin-conjugating enzyme]-L-cysteine + N(6)-ubiquitinyl-[acceptor protein]-L-lysine.
  Function: E3 ubiquitin-protein ligase playing a central role in histone code and gene regulation (By similarity). Involved in ubiquitination of histone H2A (PubMed:19211678). Plays a role in the formation of the male-specific genital sensilla (simple sense organs) known as rays (PubMed:19211678). Required for normal migration of the hermaphrodite specific neurons (HSN) and for extension of some neuronal processes (PubMed:19211678). Represses vulval fates in hypodermal cells that do not normally contribute to vulval development (PubMed:19211678).
  Evidence for the pathway: by similarity
Member: Speckle-type POZ protein homolog, gene spop-1, UniProt P34568
  Location: Nucleus. Nucleus speckle
  Function: Mediates ubiquitination and proteasomal degradation of target proteins, most likely in complex with cul-3 (PubMed:16740475). May promote the degradation of bromodomain-containing proteins such as bet-1 (PubMed:34593637).
Member: Suppressor of spindle checkpoint defect 1, gene such-1, UniProt Q95Q00
  Function: Probable component of the anaphase promoting complex/cyclosome (APC/C), a cell cycle-regulated E3 ubiquitin ligase that controls progression through mitosis and the G1 phase of the cell cycle (By similarity). The APC/C complex acts by mediating ubiquitination and subsequent degradation of target proteins (By similarity). Required for the metaphase to anaphase transition in meiosis (PubMed:17237515, PubMed:20944012). Plays a role in the segregation of DNA and centrioles during meiosis in male germ cells (PubMed:20944014).
  Evidence for the pathway: curator inference
Member: E3 ubiquitin-protein ligase trim-21, gene trim-21, UniProt O16616, EC 2.3.2.27
  S-ubiquitinyl-[E2 ubiquitin-conjugating enzyme]-L-cysteine + [acceptor protein]-L-lysine = [E2 ubiquitin-conjugating enzyme]-L-cysteine + N(6)-ubiquitinyl-[acceptor protein]-L-lysine. PMID:35929733
  Location: Cytoplasm
  Evidence for the pathway: experimental (PMID:35929733)
Member: E3 ubiquitin-protein ligase trul-1, gene trul-1, UniProt P90990, EC 2.3.2.27
  S-ubiquitinyl-[E2 ubiquitin-conjugating enzyme]-L-cysteine + [acceptor protein]-L-lysine = [E2 ubiquitin-conjugating enzyme]-L-cysteine + N(6)-ubiquitinyl-[acceptor protein]-L-lysine.
  Location: Nucleus. Chromosome
  Function: E3 ubiquitin ligase that acts as a key regulator of DNA repair in response to replication stress (PubMed:30849395, PubMed:31545170). Acts by mediating ubiquitination of the CMG helicase complex, promoting the unloading of the CMG helicase complex by the p97 ATPase (cdc-48.1 or cdc-48.2) (PubMed:30849395, PubMed:31545170).
  Evidence for the pathway: by similarity
Member: Ubiquitin-conjugating enzyme E2 1, gene ubc-1, UniProt P52478, EC 2.3.2.23
  S-ubiquitinyl-[E1 ubiquitin-activating enzyme]-L-cysteine + [E2 ubiquitin-conjugating enzyme]-L-cysteine = [E1 ubiquitin-activating enzyme]-L-cysteine + S-ubiquitinyl-[E2 ubiquitin-conjugating enzyme]-L-cysteine.
  Function: Catalyzes the covalent attachment of ubiquitin to other proteins.
  Evidence for the pathway: by sequence model
Member: Ubiquitin-conjugating enzyme E2 13, gene ubc-13, UniProt Q95XX0, EC 2.3.2.23
  S-ubiquitinyl-[E1 ubiquitin-activating enzyme]-L-cysteine + [E2 ubiquitin-conjugating enzyme]-L-cysteine = [E1 ubiquitin-activating enzyme]-L-cysteine + S-ubiquitinyl-[E2 ubiquitin-conjugating enzyme]-L-cysteine. PMID:15530417
  Function: Involved in protein ubiquitination, but has no ubiquitin ligase activity on its own (PubMed:15530417). The uev-1-ubc-13 heterodimers catalyze the synthesis of non-canonical 'Lys-63'-linked polyubiquitin chains (PubMed:15530417, PubMed:24595290). Involved in sorting Lys-63-linked polyubiquitinated maternal membrane proteins for degradation by targeting to multivesicular bodies (PubMed:24595290). May be involved in the ubiquitination and growth of intracellular polyglutamine protein aggregates (PubMed:17663792, PubMed:22494772). May have a role in AMPA-type glutamate receptor trafficking in neurons (PubMed:21179194).
  Evidence for the pathway: experimental (PMID:15530417)
Member: Ubiquitin-conjugating enzyme E2 W, gene ubc-16, UniProt Q9XWF6, EC 2.3.2.23, 2.3.2.25
  S-ubiquitinyl-[E1 ubiquitin-activating enzyme]-L-cysteine + [E2 ubiquitin-conjugating enzyme]-L-cysteine = [E1 ubiquitin-activating enzyme]-L-cysteine + S-ubiquitinyl-[E2 ubiquitin-conjugating enzyme]-L-cysteine.
  S-ubiquitinyl-[E1 ubiquitin-activating enzyme]-L-cysteine + [acceptor protein]-N-terminal-amino acid = [E1 ubiquitin-activating enzyme]-L-cysteine + N-terminal-ubiquitinyl-[acceptor protein].
  Function: Accepts ubiquitin from the E1 complex and catalyzes its covalent attachment to other proteins (By similarity). Together with ubc-18, required for the ubiquitination of membranous organelles, and the removal of paternal mitochondria from early embryos (PubMed:31153831).
  Evidence for the pathway: by sequence model
Member: Ubiquitin-conjugating enzyme E2 21, gene ubc-21, UniProt P52484, EC 2.3.2.23
  S-ubiquitinyl-[E1 ubiquitin-activating enzyme]-L-cysteine + [E2 ubiquitin-conjugating enzyme]-L-cysteine = [E1 ubiquitin-activating enzyme]-L-cysteine + S-ubiquitinyl-[E2 ubiquitin-conjugating enzyme]-L-cysteine.
  Function: Acts with E3 ubiquitin-protein ligase trim-21 to catalyze the 'Lys-48'-linked polyubiquitination of ced-1, promoting its proteasomal degradation to maintain appropriate ced-1 levels for apoptotic cell clearance.
  Evidence for the pathway: by sequence model
Member: Ubiquitin-conjugating enzyme E2 25, gene ubc-25, UniProt Q93571, EC 2.3.2.23
  S-ubiquitinyl-[E1 ubiquitin-activating enzyme]-L-cysteine + [E2 ubiquitin-conjugating enzyme]-L-cysteine = [E1 ubiquitin-activating enzyme]-L-cysteine + S-ubiquitinyl-[E2 ubiquitin-conjugating enzyme]-L-cysteine.
  Location: Cytoplasm. Nucleus
  Evidence for the pathway: by sequence model
Member: Probable ubiquitin-conjugating enzyme E2 7, gene ubc-7, UniProt P34477, EC 2.3.2.23
  S-ubiquitinyl-[E1 ubiquitin-activating enzyme]-L-cysteine + [E2 ubiquitin-conjugating enzyme]-L-cysteine = [E1 ubiquitin-activating enzyme]-L-cysteine + S-ubiquitinyl-[E2 ubiquitin-conjugating enzyme]-L-cysteine.
  Evidence for the pathway: by sequence model
Member: E3 ubiquitin-protein ligase ubr-1, gene ubr-1, UniProt P91133, EC 2.3.2.27
  S-ubiquitinyl-[E2 ubiquitin-conjugating enzyme]-L-cysteine + [acceptor protein]-L-lysine = [E2 ubiquitin-conjugating enzyme]-L-cysteine + N(6)-ubiquitinyl-[acceptor protein]-L-lysine.
  Location: Membrane; Single-pass membrane protein
Member: E3 ubiquitin-protein ligase ubr-4, gene ubr-4, UniProt A0A0S4XR36, EC 2.3.2.27
  S-ubiquitinyl-[E2 ubiquitin-conjugating enzyme]-L-cysteine + [acceptor protein]-L-lysine = [E2 ubiquitin-conjugating enzyme]-L-cysteine + N(6)-ubiquitinyl-[acceptor protein]-L-lysine.
  Function: E3 ubiquitin-protein ligase involved in different protein quality control pathways in the cytoplasm (By similarity). Catalytic component of the silencing factor of the integrated stress response (SIFI) complex, a multiprotein complex that turns off the mitochondrial stress response after a specific stress event has been resolved (By similarity).
  Evidence for the pathway: by similarity
Member: Ubiquitin conjugation factor E4 ufd-2, gene ufd-2, UniProt Q09349, EC 2.3.2.27
  S-ubiquitinyl-[E2 ubiquitin-conjugating enzyme]-L-cysteine + [acceptor protein]-L-lysine = [E2 ubiquitin-conjugating enzyme]-L-cysteine + N(6)-ubiquitinyl-[acceptor protein]-L-lysine. PMID:15294159, PMID:27669035, PMID:29396393
  Location: Cytoplasm. Nucleus membrane; Peripheral membrane protein; Cytoplasmic side. Nucleus, nucleolus
  Evidence for the pathway: experimental (PMID:15294159, PMID:27669035, PMID:29396393)
Member: von Hippel-Lindau tumor suppressor homolog, gene vhl-1, UniProt Q19213
  Function: Involved in the response to variation in environmental oxygen levels by targeting the hypoxia-inducible transcription factor hif-1 for proteasomal degradation when oxygen levels are normal (around 20%) (PubMed:11595184). By regulating hif-1 expression, plays a role in iron homeostasis, aging, heat acclimation and progeny size (PubMed:12686697, PubMed:19372390, PubMed:22396654). Mediates resistance to enteropathogenic E.coli (PubMed:16091039). Mediates susceptibility to B.thuringiensis pore-forming toxins (PubMed:20011506). Not involved in P.aeruginosa susceptibility (PubMed:20865124).
  Evidence for the pathway: by similarity
Member: E3 ubiquitin-protein ligase wwp-1, gene wwp-1, UniProt Q9N2Z7, EC 2.3.2.26
  S-ubiquitinyl-[E2 ubiquitin-conjugating enzyme]-L-cysteine + [acceptor protein]-L-lysine = [E2 ubiquitin-conjugating enzyme]-L-cysteine + N(6)-ubiquitinyl-[acceptor protein]-L-lysine. PMID:19553937
  Evidence for the pathway: experimental (PMID:19553937)
Member: Zinc finger-interacting factor 1, gene zif-1, UniProt P34482
  Function: Probable substrate recognition component of a CBC (Cul2-ElonginB-ElonginC) E3 ubiquitin-protein ligase complex which mediates the ubiquitination and subsequent proteasomal degradation of target proteins. Ensures germline precursor cell asymmetry by targeting germline proteins for destruction if expressed in non-germline cells. This process also requires elc-1, cul-2, rbx-1 and ubc-2.

Pathway: protein ubiquitination (protein modification) in Caenorhabditis elegans. (part 2 of 2)
